Source: MetaCyc pathway diagram

Processes:
1. H+ + pyruvate + NADH <=> NAD+ + (R)-lactate
   catalysed by: D-lactate dehydrogenase (inhibited by hydroxylamine, arsenate, azide, EDTA, 2,4-dinitrophenol, Mg2+, ATP); LdhD; VanH; 182520; D-lactate dehydrogenase; LdhA (needs or is activated by pyruvate, 2-oxobutanoate) (inhibited by ATP, oxamate)
2. ATP + (R)-lactate + D-ala => ADP + phosphate + D-alanyl-D-lactate
   catalysed by: VanD; VanA; VanB
3. H2O + D-alanyl-D-alanine => 2 D-ala
   catalysed by: VanX (needs or is activated by vancomycin, Zn2+); VanXY D,D-dipeptidase/D,D-carboxypeptidase; DdpX

This is the pathway vancomycin resistance I

Identifier: PWY-6454
